ModelSEED model template for archaea, version 6. Each reaction is followed by the functional roles that bring it into a model.

ATP + H+ + 4-Amino-5-phosphomethyl-2-methylpyrimidine => ADP + 4-Amino-2-methyl-5-diphosphomethylpyrimidine (rxn03108; conditional)
  requires: Hydroxymethylpyrimidine phosphate kinase ThiD (EC 2.7.4.7) OR phosphomethylpyrimidine kinase (EC 2.7.4.7)
ATP + Toxopyrimidine => ADP + H+ + 4-Amino-5-phosphomethyl-2-methylpyrimidine (rxn02484; conditional)
  requires: Hydroxymethylpyrimidine phosphate kinase ThiD (EC 2.7.4.7) OR hydroxymethylpyrimidine kinase (EC 2.7.1.49)
L-Cysteine + C15811 <=> L-Alanine + C15812 (rxn07292; conditional)
Glycine => 3 H+ + Iminoglycine (rxn07295; conditional)
  requires: Glycine oxidase ThiO (EC 1.4.3.19)
2-[(2R,5Z)-2-Carboxy-4-methylthiazol-5(2H)-ylidene]ethyl phosphate => 2-(2-Carboxy-4-methylthiazol-5-yl)ethyl phosphate (rxn16823; conditional)
  requires: Thiazole tautomerase TenI (EC 5.3.99.10)
H+ + 4-Amino-2-methyl-5-diphosphomethylpyrimidine + 2-(2-Carboxy-4-methylthiazol-5-yl)ethyl phosphate => CO2 + PPi + Thiamine phosphate (rxn23042; conditional)
  requires: Thiamin-phosphate synthase ThiN (EC 2.5.1.3) OR Thiamin-phosphate pyrophosphorylase (EC 2.5.1.3) OR thiamine-phosphate pyrophosphorylase, putative
ATP + H+ + Thiamine phosphate => ADP + TPP (rxn00438; conditional)
  requires: Thiamine-monophosphate kinase (EC 2.7.4.16)
H2O + TPP => Phosphate + 2 H+ + Thiamine phosphate (rxn00436; conditional)
ATP + Thiamin => ADP + H+ + Thiamine phosphate (rxn01538; conditional)
  requires: Thiamine kinase (EC 2.7.1.89)
O2 + Thiamin => H2O2 + Thiamine aldehyde (rxn00026; conditional)
H2O + O2 + Thiamine aldehyde => H2O2 + H+ + Thiamin acetic acid (rxn00052; conditional)
S-Adenosyl-L-methionine + AIR => Formate + L-Methionine + 2 H+ + CO + 4-Amino-5-phosphomethyl-2-methylpyrimidine + 5'-Deoxyadenosine (rxn20643; conditional)
  requires: Hydroxymethylpyrimidine phosphate synthase ThiC (EC 4.1.99.17) AND Phosphomethylpyrimidine synthase ThiC (EC 4.1.99.17)
O2 + Glycine => H2O2 + Iminoglycine + H+ (rxn23045; conditional)
  requires: Glycine oxidase ThiO (EC 1.4.3.19)
ATP + TPP => ADP + Thiamin triphosphate (rxn00437; conditional)
H2O + Thiamin triphosphate => Phosphate + TPP + H+ (rxn00439; conditional)
ATP + Thiamin => AMP + TPP + H+ (rxn00440; conditional)
  requires: Thiamin pyrophosphokinase (EC 2.7.6.2) OR thiamine diphosphokinase (EC 2.7.6.2)
H2O + Thiamin => H+ + Toxopyrimidine + 4-Methyl-5--2-hydroxyethyl-thiazole (rxn01537; conditional)
  requires: Thiaminase II (EC 3.5.99.2) involved in salvage of thiamin pyrimidine moiety OR Thiaminase II (EC 3.5.99.2) involved in salvage of thiamin pyrimidine moiety, TenA subgroup with Cys in active site OR Thiaminase II (EC 3.5.99.2) involved in salvage of thiamin pyrimidine moiety, TenA subgroup with conserved Glu in active site
ATP + 4-Methyl-5--2-hydroxyethyl-thiazole => ADP + H+ + 4-Methyl-5--2-phosphoethyl-thiazole (rxn03075; conditional)
  requires: Hydroxyethylthiazole kinase (EC 2.7.1.50)
4-Methyl-5--2-phosphoethyl-thiazole + 4-Amino-2-methyl-5-diphosphomethylpyrimidine => PPi + Thiamine phosphate (rxn02305; conditional)
  requires: Thiamin-phosphate pyrophosphorylase (EC 2.5.1.3) OR (thiamine-phosphate diphosphorylase (EC 2.5.1.3) AND thiamine-phosphate pyrophosphorylase, putative)
H2O + Thiamine phosphate => Phosphate + Thiamin (rxn01539; conditional)
Thiamin + Pyridine <=> Heteropyrithiamine + 4-Methyl-5--2-hydroxyethyl-thiazole (rxn02055; conditional)

The pathway above is Thiamine metabolism.